Relations of Homo sapiens NSUN2 in PhosphoSitePlus, through Pathway Commons

NSUN2 has its phosphorylation controlled by AURKB [PMID 17215513, 25233213].